Regulated entity: TRPV5
Type: protein
Organism: Homo sapiens
Identifier: Q9NQA5
Protein name: Transient receptor potential cation channel subfamily V member 5

Curated causal relations that act on it:
1. PRKCA (Protein kinase C alpha type) up-regulates the activity of TRPV5 by phosphorylation at Ser299 (FLELVVSsDKREARQ), Ser654 (YVEVFKNsDKEDDQE).
  Evidence (PMID 17006539; Homo sapiens): A cell permeable analog of DAG increased TRPV5 activity within 30 min via protein kinase C activation of the channel since mutation of TRPV5 at the putative PKC phosphorylation sites S299 and S654 prevented the stimulatory effect of TK.
2. UBR4 (E3 ubiquitin-protein ligase UBR4) destabilizes TRPV5 by ubiquitination.
  Evidence (PMID 23747339; Mus musculus, mIMCD-3 cell): Cytomix induced interaction between TRPV5 and UBR4 (Ubiquitin recoginition 4), an E3 ubiquitin ligase; knockdown of UBR4 with small interfering RNAs prevented cytomix-induced degradation of TRPV5. UBR4/p600 ubiquitin ligase is responsible for TRPV5 ubiquitination and proteasomal degradation in response to cytomix